ethylene biosynthesis I (plants)

Organism: Arabidopsis thaliana
Source: AraCyc 15.0

Identifier: ETHYL-PWY
Synonyms: ethene biosynthesis from methionine
Pathway class: Ethylene Biosynthesis
Linked pathways: L-methionine -> L-methionine biosynthesis II
Evidence: experimental
References: PMID 12968022

Summary:
General Information:

Bacteria, fungi, and plants produce ethylene. In plants, ethylene is an important hormone that regulates plant growth and development. It is well-known as a fruit-ripening hormone and is biologically active in trace amounts. Ethylene also plays a general role as a growth inhibitor in promoting leaf and flower senescence and abscission. 

In plants, methionine is the only known precursor of ethylene biosynthesis. Ethylene is synthesized from methionine through intermediates S-adenosyl-methionine (SAM) and aminocyclopropane-carboxylate (ACC). Ethylene synthesis can be induced by environmental stress and other plant growth hormones such as auxin. Its production and action can be inhibited by specific ethylene inhibitors such as silver and high concentration of CO2.

Reactions in order:
1. ATP + L-methionine + H2O => S-adenosyl-L-methionine + phosphate + diphosphate (EC 2.5.1.6; S-ADENMETSYN-RXN)
   enzyme: methionine adenosyltransferase, encoded by AT2G36880.1, AT4G01850.1, AT3G17390.1; evidence: computational
   enzyme: methionine adenosyltransferase, encoded by SAM-1 (AT1G02500.1); evidence: experimental, PMID 2535470, 16365035. Note: Enzyme activity assay with crude protein extracts from stems and leaves indicated higher enzyme activity in stems. The enzyme activity pattern of S-adenosylmethionine synthetase correlates well with the gene expression pattern of sam-1[PMID 2535470].  SAM1 is regulated by S-nitrosylation, a protein posttranslational modification. In vitro studies showed that covalent binding of nitric oxide (NO) to Cys114 inhibits MAT1 activity[PMID 16365035].
2. S-adenosyl-L-methionine => H+ + S-methyl-5'-thioadenosine + 1-aminocyclopropane-1-carboxylate (EC 4.4.1.14; 4.4.1.14-RXN)
   enzyme: 1-aminocyclopropane-1-carboxylate synthase, encoded by ACS2 (AT1G01480.1); evidence: experimental, PMID 1438312
   enzyme: 1-aminocyclopropane-1-carboxylate synthase, encoded by ACS11 (AT4G08040.1), ACS7 (AT4G26200.1), ACS9 (AT3G49700.1); evidence: computational, experimental, PMID 12968022
   enzyme: 1-aminocyclopropane-1-carboxylate synthase, encoded by ACS6 (AT4G11280.1), ACS8 (AT4G37770.1); evidence: experimental, PMID 12968022
   enzyme: 1-aminocyclopropane-1-carboxylate synthase, encoded by ACS5 (AT5G65800.1); evidence: computational, experimental, PMID 12968022, 9539813
   enzyme: 1-aminocyclopropane-1-carboxylate synthase, encoded by ACS4 (AT2G22810.1); evidence: experimental, PMID 7642574
   enzyme: 1-aminocyclopropane-1-carboxylate synthase, encoded by AT3G61510.1; evidence: computational
3. H+ + L-ascorbate + 1-aminocyclopropane-1-carboxylate + oxygen => 2 H2O + ethene + L-dehydro-ascorbate + hydrogen cyanide + CO2 (EC 1.14.17.4; ETHYL-RXN)
   enzyme: 1-aminocyclopropane-1-carboxylate oxidase, encoded by ACO4 (AT1G05010.1); evidence: computational, PMID 8262380
   enzyme: 1-aminocyclopropane-1-carboxylate oxidase, encoded by ACO (AT1G12010.1); evidence: experimental, PMID 19513806
   enzyme: aminocyclopropanecarboxylate oxidase, encoded by AT4G16765.1, AT3G46490.1, AT1G35190.1, AT4G16770.1, AT3G50210.1, AT3G49630.1, AT3G49620.1; evidence: computational
   enzyme: 1-aminocyclopropane-1-carboxylate oxidase, encoded by AT1G77330.1, AT3G46500.5; evidence: computational
   enzyme: 1-aminocyclopropane-1-carboxylate oxidase, encoded by ACO1 (AT2G19590.1); evidence: computational, PMID 17993622, 8628251
   enzyme: 1-aminocyclopropane-1-carboxylate oxidase, encoded by ACO2 (AT1G62380.1); evidence: computational, PMID 10409511

Genes (26): MAT3, SAM-2, MTO3, SAM1, ACS2, ACS11, ACS6, ACS8, ACS5, ACS4, ACS1, ACS7, ACS9, EFE, AT1G12010, AT4G16765, AT3G46490, AT1G35190, AT1G77330, AT4G16770, ACO1, ACO2, AT3G50210, AT3G49630, AT3G46500, DIN11
